Interactions among genes involved in the type 1 interferon signaling pathway using STRING (Search Tool for the Retrieval of Interacting Genes/Proteins)
Gene Regulatory Network Analysis of Post-Mortem Lungs Unveils Novel Insights into COVID-19 Pathogenesis. Ryan Bloomquist, et al. Viruses. 2024 Jun;16(6). PMC11209433, F5

Potential interactions among genes involved in the type 1 interferon signaling pathway using STRING (Search Tool for the Retrieval of Interacting Genes/Proteins). The colored edges reflect different types of protein-protein interactions: red edges indicate interactions curated from known databases, green edges depict interactions predicted through gene fusions, and blue edges represent gene co-occurrence. The proteins jointly contribute to a shared function and do not necessarily physically bind to each other. The nodes are color-coded to represent query proteins and their interaction shells: dark red for the first shell of interaction and light red for the second shell. Similarly, nodes are colored dark and light blue to denote the interaction shells

Text mining of the figure suggests these Homo sapiens genes: IL36A, IL17RE, MME, CCL11, IL31RA, IL17F, SELE, CXCL1, CXCL14, CXCL2, IL36RN, IL38, GPX7, MGAM, HDC, FBXO6, IL31, CPA3, ACKR3, CCRL2, LEF1, CSF3, CCL2, CXCR3, CXCL11, FCRL2, IFIT1, MX1, CXCL10, TLR9, CXCR5, CXCL3, FOXP3, XCR1, PTGS2, NOX1, NFKB1, NCR3, CBL, TRAF3, OASL, C5, OAS3, RSAD2, IFIT3, ISG15, RNF31, TRAT1, TBXAS1, MAP3K1, HLA-DRA, TRIM6
